GRAS family protein LISCL
KEGG ortholog K27753
Symbol: LISCL

Functional classification:
  KEGG Orthology (KO) > Brite Hierarchies > Protein families: genetic information processing > Transcription factors
  Transcription factors > Eukaryotic type > Other transcription factors > GRAS

Genes in model organisms:
  Arabidopsis thaliana (thale cress): AT1G07520, SCL14, AT2G29060, AT2G29065, AT2G37650, AT3G46600, AT5G59450
  Oryza sativa japonica (Japanese rice): 107279284, 4327499, 4333775, 4336820, 4351217, 4351219, 4351220, 4351222, 4352595

References:
  Morohashi K et al. Isolation and characterization of a novel GRAS gene that regulates meiosis-associated gene expression. J Biol Chem 278:20865-73 (2003) doi:10.1074/jbc.M301712200
  Fode B et al. The Arabidopsis GRAS protein SCL14 interacts with class II TGA transcription factors and is essential for the activation of stress-inducible promoters. Plant Cell 20:3122-35 (2008) doi:10.1105/tpc.108.058974
  Xu K et al. OsGRAS23, a rice GRAS transcription factor gene, is involved in drought stress response through regulating expression of stress-responsive genes. BMC Plant Biol 15:141 (2015) doi:10.1186/s12870-015-0532-3
  Cenci A and Rouard M. Evolutionary Analyses of GRAS Transcription Factors in Angiosperms. Front Plant Sci 8:273 (2017) doi:10.3389/fpls.2017.00273
